Caption: A: Probable way of DPT tumor suppression. B, C, and D: Theoretical possibilities for DPT overexpression in colorectal cancer. A primary increase in DPT may induce tumor aggressiveness through the TGF-β signaling pathway (B). High levels of TGF-β may lead to DPT overexpression (C). Diminished activity of the TGF-β pathway in the cell may induce DPT overexpression to restore the pathway (D)
Paper: Non-collagenous extracellular matrix protein dermatopontin may play a role as another component of transforming growth factor-β signaling pathway in colon carcinogenesis. Ariane Sadr-Nabavi, et al. Iran J Basic Med Sci. 2021 Apr;24(4):444-450. PMC8143710, F3
Pathway figure: Non-collagenous extracellular matrix protein dermatopontin may play a role as another component of transforming growth factorB signaling pathway in colon carcinogenesis
